Organism: Prochlorococcus marinus (strain SARG / CCMP1375 / SS120)

Member: Magnesium-protoporphyrin IX monomethyl ester [oxidative] cyclase, gene acsF (Pro_0992), UniProt Q7VBV0, EC 1.14.13.81
  Mg-protoporphyrin IX 13-monomethyl ester + 3 NADPH + 3 O2 + 2 H(+) = 3,8-divinyl protochlorophyllide a + 3 NADP(+) + 5 H2O [RHEA:33235]
  Cofactors: Fe cation
  Function: Catalyzes the formation of the isocyclic ring in chlorophyll biosynthesis. Mediates the cyclase reaction, which results in the formation of divinylprotochlorophyllide (Pchlide) characteristic of all chlorophylls from magnesium-protoporphyrin IX 13-monomethyl ester (MgPMME).
  Evidence for the pathway: by sequence model
Member: Light-independent protochlorophyllide reductase subunit B, gene chlB (Pro_0545), UniProt Q7VD38, EC 1.3.7.7
  chlorophyllide a + oxidized 2[4Fe-4S]-[ferredoxin] + 2 ADP + 2 phosphate = protochlorophyllide a + reduced 2[4Fe-4S]-[ferredoxin] + 2 ATP + 2 H2O [RHEA:28202]
  Cofactors: [4Fe-4S] cluster
  Function: Component of the dark-operative protochlorophyllide reductase (DPOR) that uses Mg-ATP and reduced ferredoxin to reduce ring D of protochlorophyllide (Pchlide) to form chlorophyllide a (Chlide). This reaction is light-independent. The NB-protein (ChlN-ChlB) is the catalytic component of the complex.
  Evidence for the pathway: by sequence model
Member: Light-independent protochlorophyllide reductase iron-sulfur ATP-binding protein, gene chlL (Pro_0544), UniProt Q7VD39, EC 1.3.7.7
  chlorophyllide a + oxidized 2[4Fe-4S]-[ferredoxin] + 2 ADP + 2 phosphate = protochlorophyllide a + reduced 2[4Fe-4S]-[ferredoxin] + 2 ATP + 2 H2O [RHEA:28202]
  Cofactors: [4Fe-4S] cluster
  Function: Component of the dark-operative protochlorophyllide reductase (DPOR) that uses Mg-ATP and reduced ferredoxin to reduce ring D of protochlorophyllide (Pchlide) to form chlorophyllide a (Chlide). This reaction is light-independent. The L component serves as a unique electron donor to the NB-component of the complex, and binds Mg-ATP.
  Evidence for the pathway: by sequence model
Member: Light-independent protochlorophyllide reductase subunit N, gene chlN (Pro_0546), UniProt Q7VD37, EC 1.3.7.7
  chlorophyllide a + oxidized 2[4Fe-4S]-[ferredoxin] + 2 ADP + 2 phosphate = protochlorophyllide a + reduced 2[4Fe-4S]-[ferredoxin] + 2 ATP + 2 H2O [RHEA:28202]
  Cofactors: [4Fe-4S] cluster
  Evidence for the pathway: by sequence model

Pathway: chlorophyll biosynthesis (light-independent) (porphyrin-containing compound metabolism) in Prochlorococcus marinus (strain SARG / CCMP1375 / SS120).
